Dihydrotestosterone
Andrias japonicus, Comparative Toxicogenomics Database, MeSH D013196

Interactions in context:
- Dihydrotestosterone inhibits the reaction [Estradiol binds to ESR1 protein] (PMID 19022364)
